# Dimethylaniline monooxygenase [N-oxide-forming] 5 (gene FMO5, UniProt P49326, HMDBP00143, locus 1q21.1); also called Dimethylaniline oxidase 5, FMO 5, Hepatic flavin-containing monooxygenase 5

Organism: Homo sapiens
EC: 1.14.13.-, 1.14.13.8, 1.6.3.1
Location: Endoplasmic reticulum membrane; Microsome membrane
General function: Involved in flavin-containing monooxygenase activity
Specific function: In contrast with other forms of FMO it does not seem to be a drug-metabolizing enzyme.
Domains: FMO-like (PF00743)

## Reactions
reaction R05623 (experimental data)
reaction R08266 (experimental data)

## Associated metabolites
FAD; NADP; NADPH; N,N-Dimethylaniline; Dimethylaniline-N-oxide; Oxygen; Water; Trimethylamine; Hydrogen Ion; Trimethylamine N-oxide; Tamoxifen; Tamoxifen N-oxide

## Pathways
Drug metabolism - cytochrome P450 (map00982)

## Gene Ontology
Cellular component: intrinsic to endoplasmic reticulum membrane; intracellular membrane-bounded organelle; integral to membrane
Component: intrinsic to endoplasmic reticulum membrane; membrane part; cell part; intrinsic to membrane; intrinsic to organelle membrane
Function: flavin-containing monooxygenase activity; oxidoreductase activity, acting on paired donors, with incorporation or reduction of molecular oxygen, nadh or nadph as one donor, and incorporation of one atom of oxygen; monooxygenase activity; binding; nadp or nadph binding; nucleotide binding; oxidoreductase activity; adenyl nucleotide binding; purine nucleoside binding; nucleoside binding; fad or fadh2 binding; catalytic activity
Molecular function: N,N-dimethylaniline monooxygenase activity; flavin adenine dinucleotide binding; NADP binding
Process: metabolic process; oxidation reduction

## References
PMID 14702039, PMID 16710414, PMID 7872795, PMID 12527699